Caption: Canonical 2-arachidonoylglycerol and anandamide biosynthesis and degradation pathways. (A) Canonical 2-arachidonoylglycerol (2-AG) biosynthesis and degradation pathway based on vertebrates showing the hydrolysis of diacylglycerol by diacylglycerol lipase (DAGL) and degradation of 2-AG by monoacylglycerol lipase (MAGL). (B) Canonical anandamide (AEA) biosynthesis and degradation pathway based on vertebrates showing the hydrolysis of N-arachidonyl phosphatidyl ethanol (NAPE) by N-arachidonyl phosphatidyl ethanol-phospholipase D (NAPE-PLD) and degradation of AEA by fatty acid amide hydrolase (FAAH).
Paper: Pan-phylum In Silico Analyses of Nematode Endocannabinoid Signalling Systems Highlight Novel Opportunities for Parasite Drug Target Discovery. Bethany A. Crooks, et al. Front Endocrinol (Lausanne). 2022;13:892758. PMC9283691, F1
Pathway figure: Pan-phylum In Silico Analyses of Nematode Endocannabinoid Signalling Systems Highlight Novel Opportunities for Parasite Drug Target Discovery
